Non-canonical Wnt/Ca2+ signaling pathway
Profilin and Non-Canonical Wnt Signaling: Coordinating Cytoskeletal Dynamics from Development to Disease. Samira Alam, et al. J Dev Biol. 2025 Sep;13(3). PMC12452346, F2

The non-canonical Wnt/Ca2+ signaling pathway. Wnt ligand binding to the Frizzled receptor activates G proteins and Dvl, triggering PLC to produce IP3 and DAG from PIP2. Profilin1 can interact with phosphoinositide lipids, PIP2/IP3. IP3 induces Ca2+ release from the endoplasmic reticulum, activating multiple downstream effectors, including Calcineurin/NFAT and CAMKII/TAK1/NLK pathways, while DAG activates PKC/CDC42 signaling. These pathways ultimately regulate distinct cellular processes, including morphogenesis and cell transition

Automatic matches of the figure's words to Homo sapiens gene names (unchecked): CDC42, NLK, CTNNB1
Automatic matches of the figure's words to Mus musculus gene names (unchecked): Cdc42, Nlk, Ctnnb1
